Reaction: Beta 1 4 glycosidic 1 beta D mannuronic 4L guluronic acid (MNXM1094035) = Prealginate KT2440 beta 1 4 linked copolymers of beta D mannuronic acid 5 units (MNXM1094044)
Not balanced or not checked.
Compounds:
- Beta 1 4 glycosidic 1 beta D mannuronic 4L guluronic acid (MNXM1094035; biggM:prealg_MG_14)
- Prealginate KT2440 beta 1 4 linked copolymers of beta D mannuronic acid 5 units (MNXM1094044; biggM:prealginate__M)

The same reaction in each source database:
- BiGG: Beta 1 4 glycosidic  1  beta D mannuronic  4L guluronic acid = Prealginate KT2440   beta 1 4  linked copolymers of  beta D mannuronic acid  5 units

Names: Alginate C5 mannuronate epimerase

Source identifiers: BiGG ALGE4
MetaNetX MNXR154565
